Text mining of the figure suggests these Homo sapiens genes: FANCM, FAAP24, ATR, ATRIP, BLM, FANCI

Caption: The role of FANCM and partner proteins in coping with template lesions during DNA replication. MHF forms a complex with FANCM and FAAP24 and stabilizes FANCM. This complex localizes to ICL sites through its DNA-binding attribute. FANCM carries out several FA-independent functions at ICL sites and in other replication blockage situations. FANCM–MHF promote ICL traversal, allowing replication to proceed past the lesion without repair. FANCM also can catalyze replication fork regression under certain circumstances. In addition, FANCM and FAAP24 interact with the checkpoint protein HCLK2 to activate the ATR checkpoint signaling pathway (other means by which FANCM can promote checkpoint activation are not depicted here). In the FA pathway, FANCM–MHF–FAAP24 recruits the FA core complex to the ICL sites. The subsequent monoubiquitination of FANCI and FANCD2 leads to multiple repair steps, including ICL incision, DNA gap filling, and recombinational repair. The recruitment of the BLM–topoisomerase IIIα (Topo IIIα)–RMI (BTR) complex by FANCM enables double Holliday junction (dHJ) dissolution.
Paper: Functions and regulation of the multitasking FANCM family of DNA motor proteins. Xiaoyu Xue, et al. Genes Dev. 2015 Sep 1;29(17):1777-1788. PMC4573851, Figure 1
Pathway figure: FANCM and partner proteins in coping with template lesions during DNA replication
